Biotransformation rule bt0193: di-[C,O]-substituted Sulfoxide -> di-[C,O]-substituted Sulfone (EAWAG-BBD)

Aerobic Likelihood: Likely
EAWAG-BBD Reaction(s):
- Benzyl sulfoxide (O=S(Cc1ccccc1)Cc1ccccc1) + O2 + NADH => Benzyl sulfone (O=S(=O)(Cc1ccccc1)Cc1ccccc1) + OH- + NAD+; catalysed by DBT monooxygenase (EC 1.14.13.-); reference: Lei B, Tu SC. J Bacteriol (1996) 178(19): 5699-705.
- Benzyl sulfoxide (O=S(Cc1ccccc1)Cc1ccccc1) + reduced flavoprotein + O2 => Benzyl sulfone (O=S(=O)(Cc1ccccc1)Cc1ccccc1) + oxidized flavoprotein + H2O; catalysed by unspecific monooxygenase (EC 1.14.14.1); reference: Van Hamme JD, Wong ET, Dettman H, Gray MR, Pickard MA. Appl Environ Microbiol (2003) 69(2): 1320-4.
- Dibenzothiophene-5-oxide (O=s1c2ccccc2c2ccccc12) + O2 + NADH => Dibenzothiophene-5,5-dioxide (O=S1(=O)c2ccccc2-c2ccccc12) + OH- + NAD+; catalysed by DBT monooxygenase (EC 1.14.13.-); reference: Gray KA, Pogrebinsky OS, Mrachko GT, Xi L, Monticello DJ, Squires CH. Nat Biotechnol (1996) 14(13): 1705-9.
- Endosulfan (ClC1=C(Cl)C2(Cl)C3COS(=O)OCC3C1(Cl)C2(Cl)Cl) + O2 + 2H+ + 2e- => Endosulfan sulfate (ClC1=C(Cl)C2(Cl)C3COS(=O)(=O)OCC3C1(Cl)C2(Cl)Cl) + H2O; catalysed by endosulfan monooxygenase I (EC 1.14.-.-); reference: Lee JB, Sohn HY, Shin KS, Jo MS, Kim JE, Lee SW, Shin JW, Kum EJ, Kwon GS. J Agric Food Chem (2006) 54(23): 8824-8.
- 2-Mercaptobenzothiazole (Sc1nc2ccccc2s1) => Benzothiazole-2-sulfonate ([O-]S(=O)(=O)c1nc2ccccc2s1); catalysed by no enzyme named; rule bt0407: Thiol to Sulfinate; reference: De Wever, H. (1995). PhD Thesis, Faculty of Agricultural and Applied Biological Sciences, Katholieke Universiteit Leuven.
- Phorate sulfoxide (CCOP(=S)(OCC)SCS(=O)CC) + O2 + NAD(P)H + H+ => Phorate sulfone (CCOP(=S)(OCC)SCS(=O)(=O)CC) + H2O + NAD(P)+; catalysed by phorate sulfoxide monooxygenase (EC 1.14.13.-); reference: Rani R, Lal R, Kanade GS, Juwarkar A. Lett Appl Microbiol (2009) 49(1): 112-6.
Comments:
Rule excludes thioamide S,S-dioxide substrates.
Enzymes whose known reactions match this rule in silico (enviLink): endosulfan monooxygenase I (EC 1.14.-.-); phorate sulfoxide monooxygenase (EC 1.14.13.-); assimilatory dimethylsulfide S-monooxygenase (EC 1.14.13.245); unspecific monooxygenase (EC 1.14.14.1); dimethylsulfone reductase (EC 1.8.1.17); hypotaurine dehydrogenase (EC 1.8.1.3).